TNFRSF12A
Organism: Homo sapiens
Identifier: Q9NP84
Protein name: Tumor necrosis factor receptor superfamily member 12A

Regulation collected from pathway and interaction resources:
TNFSF12 (Tumor necrosis factor ligand superfamily member 12) activates TNFRSF12A [CellChatDB, CellPhoneDB, CellTalkDB, EMBRACE, Fantom5, Guide2Pharma, HPMR, HPRD, ICELLNET, InnateDB, KEGG, Lit-BM-17, NetPath, Ramilowski2015, SPIKE, UniProt, Wang, Wojtowicz2020, connectomeDB2020, iTALK, scConnect; PMID 11728344, 12529173, 12787562, 11239407, 23750247, 23438059, 16526941, 16189514]
PSG5 (Pregnancy-specific beta-1-glycoprotein 5) acts on TNFRSF12A [Cellinker, Wojtowicz2020; PMID 32822567]
TREM2 (Triggering receptor expressed on myeloid cells 2) acts on TNFRSF12A [Cellinker, Wojtowicz2020; PMID 32822567]
DNMT3A (DNA (cytosine-5)-methyltransferase 3A) induces transcription of TNFRSF12A [ExTRI, NTNU.Curated; PMID 24895120]
MAML1 (Mastermind-like protein 1) represses transcription of TNFRSF12A [TRRUST; PMID 18503747]
NFATC2 (Nuclear factor of activated T-cells, cytoplasmic 2) induces transcription of TNFRSF12A [ExTRI, NTNU.Curated; PMID 22767506]
NR1I2 (Nuclear receptor subfamily 1 group I member 2) induces transcription of TNFRSF12A [TRRUST, DoRothEA confidence D; PMID 21072196]
RARA (Retinoic acid receptor alpha) induces transcription of TNFRSF12A [ExTRI, NTNU.Curated; PMID 22521346]
STAT6 (Signal transducer and activator of transcription 6) regulates transcription of TNFRSF12A [PAZAR; PMID 21828071]
hsa-miR-19a targets the mRNA of TNFRSF12A [miRTarBase; PMID 26367773]
hsa-miR-19b-3p targets the mRNA of TNFRSF12A [miRTarBase; PMID 32696503]
Binding partners, no direction known: RAC1 [HPRD, NetPath; PMID 14573547, 17018610]; SLC30A2 [HuRI, IntAct; PMID 25416956, 31515488, 32296183]; TRAF1 [HINT, HPRD, NetPath, SPIKE; PMID 11728344, 12529173, 12767899, 16713569]; TRAF2 [BioGRID, HINT, HPRD, NetPath, SPIKE; PMID 11728344, 12529173, 21525013, 12767899, 18606850, 16713569]; TRAF3 [HPRD, NetPath; PMID 11728344, 12767899]; TRAF5 [HPRD, NetPath; PMID 12529173, 12767899]

Intercellular roles and location: adhesion, cell adhesion, cell surface, extracellular, intracellular, plasma membrane, plasma membrane transmembrane, receptor, transmembrane
NetPath pathways: TNF-related weak inducer of apoptosis (TWEAK)